MED30: pathway-derived functional interactions
Reactome functional interaction network. Organism: Homo sapiens.

MED30 acts on and is inhibited (-) by [activation, inhibition] TGFB1, TNF, WNT1, WNT10B.
MED30 inhibits (-) and is acted on by [activation, inhibition, same reaction] CEBPA.
MED30 is acted on by [activation] AJUBA.
MED30 is functionally linked, without direction, to [same complex, same reaction, shared input] CREBBP, HELZ2, MED1, NCOA1, NCOA2, NCOA6, RXRA.
MED30 is functionally linked, without direction, to [same complex, shared input] ASH2L, CCNC, CDK8, DPY30, EP300, FAM120B, H3-3A, H3C1, H3C15, H4C1, KDM6A, KMT2D, MED10, MED12, MED13, MED14, MED16, MED17, MED20, MED23, MED24, MED27, MED31, MED4, MED6, MED7, NCOA3, NCOA4, PAGR1, PAXIP1, PPARG, PPARGC1A, PPARGC1B, RBBP5, THRAP3, WDR5.
MED30 is functionally linked, without direction, to [same complex] CDK19, MED11, MED13L, MED15, MED18, MED19, MED21, MED22, MED25, MED26, MED28, MED29, MED8, MED9.
MED30 is functionally linked, without direction, to [same reaction] CARM1, CCND3, CDK4, CEBPB, CHD9, EBF1, PPARA, SMARCD3, TBL1X, TBL1XR1, TGS1.
MED30 is functionally linked, without direction, to [shared input] FABP4, HDAC3, NCOR1, NCOR2.
MED30 is inhibited by (-) [inhibition] CDK5.